Reaction: H2O + Carbobenzoxy-Gly-Gly-Trp <-> Tryptophan + Carbobenzoxy-Gly-Gly (SABIO-RK)
MetaNetX Reaction: MNXR130655

Homo sapiens: carboxypeptidase A2 (EC 3.4.17.15).
  - H2O + Carbobenzoxy-Gly-Gly-Trp => Tryptophan + Carbobenzoxy-Gly-Gly; rate law Michaelis-Menten; recombinant; pH 7.5, 25 °C; kcat 90.3 ± 7 s^-1, Km(Carbobenzoxy-Gly-Gly-Trp) 0.000146 ± 9e-06 M, kcat/Km(Carbobenzoxy-Gly-Gly-Trp) 61.8 M^-1 s^-1
  - H2O + Carbobenzoxy-Gly-Gly-Trp => Tryptophan + Carbobenzoxy-Gly-Gly; rate law Michaelis-Menten; recombinant; pH 8, 25 °C; kcat 90.3 ± 7 s^-1, Km(Carbobenzoxy-Gly-Gly-Trp) 0.000146 ± 9e-06 M, kcat/Km(Carbobenzoxy-Gly-Gly-Trp) 6.18e+05 M^-1 s^-1
Also curated for: Homo sapiens EC 3.4.17.15 carboxypeptidase A2 (PMID 12846836); Homo sapiens EC 3.4.17.15 carboxypeptidase A2 (PMID 9450539).